ArgR regulon
Chlamydophila abortus S26/3, RegPrecise 3

Biological process: Arginine biosynthesis
Effector: Arginine
Regulator family: ArgR
Regulog: ArgR - Chlamydiales
Regulator type: Transcription factor
Regulation mode: repressor
Size: 2 genes in 1 operons
Method: comparative genomics reconstruction; positions are relative to the first gene's start codon

Regulated operons:
Operon glnP-glnQ
  Sites: ATTGCATGATTATGCTTT at -47 (score 5.4); TGTAAATAAATATGCGTT at -26 (score 4.8)
  glnP (CAB530): amino acid ABC transporter, permease protein
  glnQ (CAB531): amino acid ABC transporter, ATP-binding protein
